Relations of Homo sapiens isopentenyl diphosphate(3-) in Recon X, through Pathway Commons
These relations were computed from reaction records, so a cited paper may support only one of the underlying steps.

isopentenyl diphosphate(3-) is produced from (R)-5-diphosphomevalonic acid [PMID 6833883, 8188698, 8626466, 17015489, 18216769]; prenyl diphosphate(3-) [PMID 6833883, 11111079, 17015489, 18216769].
isopentenyl diphosphate(3-) is used to produce 2-cis,6-trans,10-trans-geranylgeranyl diphosphate; 2-trans,6-trans,10-trans-geranylgeranyl diphosphate(3-) [PMID 17477828, 17477829]; 2-trans,6-trans-farnesyl diphosphate(3-) [PMID 8188698, 9741684, 10026212, 16684881, 17477828, 17477829]; geranyl diphosphate(3-) [PMID 8188698, 17477828, 17477829]; prenyl diphosphate(3-) [PMID 6833883, 11111079, 17015489, 18216769].
isopentenyl diphosphate(3-) reacts with 2-cis,6-trans,10-trans-geranylgeranyl diphosphate; 2-trans,6-trans-farnesyl diphosphate(3-) [PMID 7374371, 12591616, 14652022, 16262699, 17477828, 17477829 and 4 more]; geranyl diphosphate(3-) [PMID 8188698, 17477828, 17477829]; prenyl diphosphate(3-) [PMID 8188698, 17477828, 17477829].